Gene cluster studied by experiment.
Organism: Segatella copri DSM 18205
Genome: NZ_CP102288.1, 2453316-2471587
Loci: NQ544_10405-NQ544_10445
Evidence: RNA-seq, qRT-PCR, gas chromatography and mass spectrometry, thin layer chromatography
PMID: 39636128

Genes in order:

NQ544_RS10405, 1-2442 (+): CAZyme, GH51_2
NQ544_RS10410, 2586-2846 (-): hypothetical protein
NQ544_RS10415, 3114-4679 (+): ATP-binding protein
NQ544_RS10420, 5069-6046 (-): CAZyme, GH43_5
NQ544_RS10425, 6205-7875 (-): CAZyme, GH43_4
NQ544_RS10430, 7998-9815 (-): bacterial Ig-like domain-containing protein
NQ544_RS10435, 9900-11657 (-): RagB/SusD family nutrient uptake outer membrane protein
NQ544_RS10440, 11707-14910 (-): transporter, TC 1.B.14.6.1
NQ544_RS10445, 15279-18272 (-): transcription factor, HTH_AraC,HTH_AraC,DBD-SUPERFAMILY + 0038966,DBD-SUPERFAMILY + 0035607,DBD-SUPERFAMILY + 0035607

Together, these records describe Pectin degradation locus of Segatella copri DSM 18205 (PUL0769).